BRCA2 promotes formation of RAD51 nucleoprotein filaments during homologous recombination-mediated repair of DSBs (Human).
Organism: Homo sapiens
Type: Gene Ontology causal activity model

Activities in causal order:
1. protein-macromolecule adaptor activity, enabled by BRCA2 [PMID 37499663]
   input: RAD51 [PMID 37499663]
   occurs in: site of double-strand break [PMID 37499663]
   part of: DNA recombinase assembly (part of double-strand break repair via homologous recombination) [PMID 37499663]
   directly positively regulates (+) step 2 (RAD51 DNA strand exchange activity) [PMID 37499663]

2. DNA strand exchange activity, enabled by RAD51 [PMID 18417535]
   occurs in: site of double-strand break [PMID 27797818]
   part of: replication fork processing (part of double-strand break repair via homologous recombination) [PMID 18417535]

Gene products: BRCA2, RAD51